Reaction: (1R,2R)-hydrobenzoin (MNXM4207) = cis-stilbene oxide (MNXM4527) + H2O (WATER)
Mass and charge balanced.
Compounds:
- (1R,2R)-hydrobenzoin (MNXM4207; chebi:50014), C14H14O2, charge 0, SMILES O[C@H](C1=CC=CC=C1)[C@H](O)C1=CC=CC=C1
- cis-stilbene oxide (MNXM4527; chebi:50004), C14H12O, charge 0, SMILES C1=CC=C([C@H]2O[C@H]2C2=CC=CC=C2)C=C1
- H2O (WATER; mnx:WATER), H2O, charge 0, SMILES [H]O[H]

The same reaction in each source database:
- KEGG: cis-Stilbene oxide + H2O <=> (+)-(1R,2R)-1,2-Diphenylethane-1,2-diol
- MetaCyc: cis-stilbene oxide + H2O => (1R,2R)-1,2-diphenylethane-1,2-diol
- Rhea: cis-stilbene oxide + H2O = (1R,2R)-hydrobenzoin
- ModelSEED: H2O + cis-Stilbene oxide = (+)-(1R,2R)-1,2-Diphenylethane-1,2-diol

Names: cis-stilbene-oxide hydrolase; R07627; arene-oxide hydratase (ambiguous); aryl epoxide hydrase (ambiguous); benzo(a)pyrene-4,5-epoxide hydratase; benzo[a]pyrene-4,5-oxide hydratase; cis-epoxide hydrolase; epoxide hydrase; epoxide hydratase (ambiguous); mEH; microsomal epoxide hydrase; microsomal epoxide hydratase (ambiguous); microsomal epoxide hydrolase
EC numbers: 3.3.2.9 (microsomal epoxide hydrolase)
Source identifiers: KEGG R07627, MetaCyc 3.3.2.9-RXN, Rhea 23900, ModelSEED rxn07444
MetaNetX MNXR111229
